Tricarboxylic acid cycle in Rattus norvegicus (Rat)

Class: Carbohydrate metabolism

Member: Dihydrolipoyllysine-residue succinyltransferase component of 2-oxoglutarate dehydrogenase complex, mitochondrial, gene Dlst, UniProt Q01205, EC 2.3.1.61
  N(6)-[(R)-S(8)-succinyldihydrolipoyl]-L-lysyl-[protein] + CoA => N(6)-[(R)-dihydrolipoyl]-L-lysyl-[protein] + succinyl-CoA [RHEA:15213]
  Cofactors: (R)-lipoate
  Location: Mitochondrion matrix. Nucleus
  Function: Dihydrolipoamide succinyltransferase (E2) component of the 2-oxoglutarate dehydrogenase complex (By similarity). The 2-oxoglutarate dehydrogenase complex catalyzes the overall conversion of 2-oxoglutarate to succinyl-CoA and CO(2) (By similarity). The 2-oxoglutarate dehydrogenase complex is mainly active in the mitochondrion. A fraction of the 2-oxoglutarate dehydrogenase complex also localizes in the nucleus and is required for lysine succinylation of histones: associates with KAT2A on chromatin and provides succinyl-CoA to histone succinyltransferase KAT2A (By similarity).
  Evidence for the pathway: by similarity
Member: Succinate dehydrogenase [ubiquinone] cytochrome b small subunit, mitochondrial, gene Sdhd, UniProt Q6PCT8
  Location: Mitochondrion inner membrane; Multi-pass membrane protein
  Function: Membrane-anchoring subunit of succinate dehydrogenase (SDH) that is involved in complex II of the mitochondrial electron transport chain and is responsible for transferring electrons from succinate to ubiquinone (coenzyme Q) (By similarity). SDH also oxidizes malate to the non-canonical enol form of oxaloacetate, enol-oxaloacetate. Enol-oxaloacetate, which is a potent inhibitor of the succinate dehydrogenase activity, is further isomerized into keto-oxaloacetate (By similarity).
  Evidence for the pathway: by similarity

Sub-pathway: isocitrate from oxaloacetate
Step 1 of 2: Citrate synthase, mitochondrial, gene Cs, UniProt Q8VHF5, EC 2.3.3.1
  oxaloacetate + acetyl-CoA + H2O = citrate + CoA + H(+) [RHEA:16845]
  Location: Mitochondrion matrix
  Function: Key enzyme of the Krebs tricarboxylic acid cycle which catalyzes the synthesis of citrate from acetyl coenzyme A and oxaloacetate.
Step 2 of 2: Aconitate hydratase, mitochondrial, gene Aco2, UniProt Q9ER34, EC 4.2.1.3
  citrate = D-threo-isocitrate [RHEA:10336]
  citrate => cis-aconitate + H2O [RHEA:10228]
  cis-aconitate + H2O => D-threo-isocitrate [RHEA:22144]
  Cofactors: [4Fe-4S] cluster
  Location: Mitochondrion matrix
  Function: Mitochondrial aconitate hydratase that converts citrate to isocitrate via cis-aconitate in the tricarboxylic (TCA) cycle (By similarity). Mainly required to clear excess citrate; citrate accumulation activating the integrated stress response (ISR) and impairing cell fitness (By similarity).

Sub-pathway: succinate from succinyl-CoA (ligase route)
Step 1 of 1: Succinate--CoA ligase [ADP/GDP-forming] subunit alpha, mitochondrial, gene Suclg1, UniProt P13086, EC 6.2.1.4, 6.2.1.5, 6.2.1.-, 6.2.1.9
  succinate + ATP + CoA = succinyl-CoA + ADP + phosphate [RHEA:17661]
  GTP + succinate + CoA = succinyl-CoA + GDP + phosphate [RHEA:22120]
  (S)-malate + ATP + CoA = (S)-malyl-CoA + ADP + phosphate [RHEA:26193]
  Location: Mitochondrion
  Evidence for the pathway: by sequence model

Sub-pathway: fumarate from succinate (eukaryal route)
Step 1 of 1: Succinate dehydrogenase [ubiquinone] flavoprotein subunit, mitochondrial, gene Sdha, UniProt Q920L2, EC 1.3.5.1, 1.1.5.-
  a ubiquinone + succinate = a ubiquinol + fumarate [RHEA:13713]
  (R)-malate + a quinone => enol-oxaloacetate + a quinol [RHEA:79827]
  (S)-malate + a quinone => enol-oxaloacetate + a quinol [RHEA:79831]
  Cofactors: FAD
  Regulation: Enol-oxaloacetate inhibits the succinate dehydrogenase activity.
  Location: Mitochondrion inner membrane; Peripheral membrane protein; Matrix side
  Evidence for the pathway: by similarity
Step 1 of 1: Succinate dehydrogenase [ubiquinone] iron-sulfur subunit, mitochondrial, gene Sdhb, UniProt P21913, EC 1.3.5.1, 1.1.5.-
  a quinone + succinate = fumarate + a quinol [RHEA:40523]
  (R)-malate + a quinone => enol-oxaloacetate + a quinol [RHEA:79827]
  (S)-malate + a quinone => enol-oxaloacetate + a quinol [RHEA:79831]
  Cofactors: [2Fe-2S] cluster, [3Fe-4S] cluster, [4Fe-4S] cluster
  Regulation: Enol-oxaloacetate inhibits the succinate dehydrogenase activity.
  Location: Mitochondrion inner membrane; Peripheral membrane protein; Matrix side

Sub-pathway: (S)-malate from fumarate
Step 1 of 1: Fumarate hydratase, mitochondrial, gene Fh, UniProt P14408, EC 4.2.1.2
  fumarate + H2O => (S)-malate [RHEA:12460]
  (S)-malate => fumarate + H2O [RHEA:12460]
  Location: [Isoform Mitochondrial]: Mitochondrion. [Isoform Cytoplasmic]: Cytoplasm, cytosol. Nucleus. Chromosome
  Evidence for the pathway: by similarity
